Organism: Caenorhabditis elegans

Components:
manganese(2+) (CHEBI:29035)
let-92 (Serine/threonine-protein phosphatase 2A catalytic subunit, UniProt G5EGK8)
paa-1 (Probable serine/threonine-protein phosphatase PP2A regulatory subunit, UniProt Q09543)
T22D1.5 (UniProt Q9GZH6)

EC: 3.1.3.16
Evidence: biological system reconstruction evidence based on inference from background scientific knowledge used in manual assertion (ECO:0005547)
References: PMID 23336080

Complex: PP2A-T22D1.5 phosphatase complex
Complex Portal accession: CPX-1376

Predicted serine/threonine phosphatase complex with phosphatase activity driven by let-92.

Properties: The complex consists of a common heterodimeric core enzyme, composed of catalytic subunit let-92 (serine/threonine protein phosphatase), and constant regulatory subunit paa-1, that associates with a variety of regulatory subunits which confer distinct properties to the holoenzyme. In this complex the core holoenzyme interacts with the regulatory subunit T22D1.5 (Q9GZH6).

Gene Ontology: protein phosphatase type 2A complex (GO:0000159); phosphoprotein phosphatase activity (GO:0004721)